PRKAA2: pathway-derived functional interactions
Reactome functional interaction network. Organism: Homo sapiens.

- PRKAA2 acts on [activation, catalysis] MLXIPL.
- PRKAA2 acts on [catalysis, same complex, shared input] ATG101, ATG13, HSPA8, PLIN2, PLIN3, RB1CC1, ULK1.
- PRKAA2 acts on [catalysis] AMBRA1, ATG14, BECN1, DYNLL1, DYNLL2, LAMTOR1, LAMTOR2, LAMTOR3, LAMTOR4, LAMTOR5, MLST8, MTOR, NFE2L2, PIK3C3, PIK3R4, PPARGC1A, RHEB, RPTOR, RRAGA, RRAGB, RRAGC, RRAGD, SLC38A9, TBC1D1, TP53, TSC1, TSC2.
- PRKAA2 is acted on by [activation] LEPR.
- PRKAA2 is acted on by [catalysis, same complex] PRKAB1, PRKAB2, PRKAG1, PRKAG2, PRKAG3.
- PRKAA2 is acted on by [catalysis] CAB39, CAB39L, CAMKK2, PPM1A, STK11, STRADA, STRADB.
- PRKAA2 is functionally linked, without direction, to [catalysis, inhibition] MAPT.
- PRKAA2 is functionally linked, without direction, to [predicted, same complex] PRKAA1.
- PRKAA2 is functionally linked, without direction, to [same complex, shared input] SESN1, SESN2.
- PRKAA2 is functionally linked, without direction, to [same reaction] CALM3.